MNXR153895: reaction in the MetaNetX namespace

Reaction: 2h24pdn c (MNXM1091696) + H2O (WATER) = 4-hydroxy-2-oxopentanoic acid (MNXM1364819)
Not balanced or not checked.
Compounds:
- 2h24pdn c (MNXM1091696; biggM:2h24pdn)
- H2O (WATER; mnx:WATER), H2O, charge 0, SMILES [H]O[H]
- 4-hydroxy-2-oxopentanoic acid (MNXM1364819; chebi:17655), C5H8O4, charge 0, SMILES CC(O)CC(=O)C(=O)O

The same reaction in each source database:
- BiGG 2O4EH: 4-Hydroxy-2-oxopentanoate = H2O H2O + 2h24pdn c
